4-hydroxynon-2-enal (Homo sapiens): relations recorded in Recon X
The pairs below are inferred automatically from reactions and complexes. Any citations are for those, not for the pair itself.

4-hydroxynon-2-enal is produced from 3,4-Epoxynonanal [PMID 11408659, 11686005].
4-hydroxynon-2-enal is used to produce 3,4-Epoxynonanal [PMID 11408659, 11686005].